Apip (MGI:MGI:1926788)
Organism: Mus musculus
Type: Gene Ontology causal activity model

Annotated activities:
- Apip acts causally upstream of or within negative regulation of apoptotic process [PMID 15262985]